Caption: High-altitude hypoxic injury: complementary mechanisms and potential interventions. High-altitude hypoxia initiates a cascade of pathophysiological events, including oxidative stress, calcium homeostasis disorder, inflammatory response, and mitochondrial dysfunction, which interact to exacerbate cellular injury. These systemic disturbances manifest as specific organ pathologies: in the brain, they lead to high-altitude cerebral edema (HACE) and blood–brain barrier (BBB) disruption; in the lungs, they cause high-altitude pulmonary edema (HAPE) and stress failure; and in the heart, they result in cardiomegaly and right ventricular overload. Therapeutic strategies are categorized into three dimensions: oxygenation support (e.g., oxygen therapy, acetazolamide, and erythropoietin), molecular pathway modulation (e.g., HIF-1α stabilizers, antioxidants like NAC, and calcium channel blockers), and damage prevention (e.g., dexamethasone and natural compounds such as astragaloside and ginsenoside)
Paper: High-Altitude Hypoxia Injury: Systemic Mechanisms and Intervention Strategies on Immune and Inflammatory Responses. Jingman Zhang, et al. Antioxidants (Basel). 2026 Jan;15(1). PMC12837745, F3
Pathway figure: High-altitude hypoxic injury: complementary mechanisms and potential interventions
